Curated chemical-gene interactions, Comparative Toxicogenomics Database
Organism: Homo sapiens

Effects on cell and tissue processes:
- [bufalin affects organophosphate metabolic process] which results in decreased abundance of the compound, in A549 Cells (PMID 36924737)

Compound: glutamylalanine (MeSH C004276)
